Pathway figure: Fruit fly kidney stone models and their application in drug development
Paper: The fruit fly kidney stone models and their application in drug development. Shiyao Wang, et al. Heliyon. 2022 Apr;8(4):e09232. PMC8987614, F2
Possible Drosophila melanogaster genes, matched automatically to the figure's text: Prestin, art, ox, oro, btl, Ki, bnl, pi

Caption: The major establishment principles of CaOx stone, xanthine stone, UA stone, and CaPi stone disease models. (A) Dietary and metabolize endogenous oxalate is transported to MT lumen through Prestin and another unknown SLC26 transporter. Overdose dietary uptake of oxalate ion (Ox2-) or its metabolic precursors (HLP, EG) increases the concentration of Ox2- in MT lumen and facilitates the CaOx crystalization. Genetically knockdown of the expression of AGT increases the endogenous oxalate synthesis, bringing similar results. (B) In the wild-type fruit fly, purine can be digested to allantoin as an end product. Knockdown XDH blocks purine metabolisms at xanthine, results in xanthine stones, and knockdown Uro, results in UA stones. (C) Overdose dietary phosphate (Pi) uptake up-regulates the expression of Pi transporter MFS2 via bnl/btl/MFS2 pathway, results in the increase of lumen Pi concentration, and CaPi stone formation.
